Reaction: UDP (MNXM1102128) + Cyanidin-3-O-(6''-O-malonyl-2''-O-glucuronyl)glucoside (MNXM1364621) + H(+) (MNXM1) = UDP-alpha-D-glucuronate (MNXM1104890) + Cyanidin-3-(6'-malonylglucoside) (MNXM1368833)
Mass and charge balanced.
Compounds:
- UDP (MNXM1102128; chebi:58223), C9H11N2O12P2, charge -3, SMILES O=C1C=CN([C@@H]2O[C@H](COP(=O)([O-])OP(=O)([O-])[O-])[C@@H](O)[C@H]2O)C(=O)N1
- Cyanidin-3-O-(6''-O-malonyl-2''-O-glucuronyl)glucoside (MNXM1364621; seedM:cpd15089), C30H28O20, charge -2, SMILES O=C([O-])CC(=O)OC[C@H]1O[C@@H](OC2=C(C3=CC=C(O)C(O)=C3)OC3=CC(O)=CC(=O)C3=C2)[C@H](O[C@@H]2O[C@H](C(=O)[O-])[C@@H](O)[C@H](O)[C@H]2O)[C@@H](O)[C@@H]1O
- H(+) (MNXM1; mnx:PROTON), H, charge 1, SMILES [H+]
- UDP-alpha-D-glucuronate (MNXM1104890; chebi:58052), C15H19N2O18P2, charge -3, SMILES O=C1C=CN([C@@H]2O[C@H](COP(=O)([O-])OP(=O)([O-])O[C@H]3O[C@H](C(=O)[O-])[C@@H](O)[C@H](O)[C@H]3O)[C@@H](O)[C@H]2O)C(=O)N1
- Cyanidin-3-(6'-malonylglucoside) (MNXM1368833; seedM:cpd09274), C24H21O14, charge -1, SMILES O=C([O-])CC(=O)OC[C@H]1O[C@@H](OC2=C(C3=CC=C(O)C(O)=C3)OC3=CC(O)=CC(=O)C3=C2)[C@H](O)[C@@H](O)[C@@H]1O

The same reaction in each source database:
- ModelSEED: UDPglucuronate + Cyanidin-3-(6'-malonylglucoside) = UDP + Cyanidin-3-O-(6''-O-malonyl-2''-O-glucuronyl)glucoside

Names: R07932; UDP-alpha-D-glucuronate:cyanidin-3-O-(6-O-malonyl-beta-D-glucoside) 2-O-beta-D-glucuronosyltransferase
EC numbers: 2.4.1.-
Source identifiers: ModelSEED rxn07722
MetaNetX MNXR196088
